HIF‐1A Mediated isoform switch of Ketohexokinase and subsequent fructose metabolism
HIF‐Mediated Fructose Metabolism and Disease Progression in the Cardiovascular‐Kidney‐Metabolic Syndrome. David Mathew, et al. Compr Physiol. 2025 Aug 11;15(4). PMC12339425, F1

HIF‐1α Mediated isoform switch of Ketohexokinase and subsequent fructose metabolism. During normoxia cardiomyocytes express KHK‐A which has a low affinity for fructose metabolism and HIF1α is degraded by prolyl hydroxylase. In the context of hypoxia HIF‐1α heterodimerizes with HIF1β and translocates to the nucleus inducing an isoform switch to KHK‐C via SF3B1. In addition, hypoxia activates the Polyol Pathway resulting in the production of de novo fructose. This fructose could then be robustly phosphorylated by KHK‐C, which has no negative feedback mechanism ultimately resulting in pyruvate and a net gain of two ATP. Resultant phosphate depletion activates the AMP Deaminase Pathway with consequent uric acid production and associated inflammation. Uric Acid suppresses aconitase resulting in suppression of oxidative phosphorylation and a shift towards glycolysis

Automatic matches of the figure's words to Homo sapiens gene names (unchecked): HIF1A, ATP8A2, WDTC1, SETD2, ARNT, SF3B1, SF3B2, APRT, MFAP1
